EC 1.1.1.55, lactaldehyde reductase (NADPH) (SABIO-RK enzyme)
Other names: propane-1,2-diol:NADP+ oxidoreductase; lactaldehyde (reduced nicotinamide adenine dinucleotide phosphate) reductase; NADP+-1,2-propanediol dehydrogenase; propanediol dehydrogenase; 1,2-propanediol:NADP+ oxidoreductase; lactaldehyde reductase (NADPH)
Class: Oxidoreductases > Acting on the CH-OH group of donors > With NAD(+) or NADP(+) as acceptor

Reactions measured:
- NADP+ + 1,2-Propanediol <-> H+ + NADPH + L-Lactaldehyde
- NADP+ + 1,2-Propanediol <-> H+ + NADPH + Lactaldehyde